Reaction: prostaglandin A1 (MNXM1108266) [side 1] = prostaglandin A1 (MNXM1108266) [side 2]
Mass and charge balanced. Transport between compartments.
Compounds:
- prostaglandin A1 (MNXM1108266; chebi:57398), C20H31O4, charge -1, SMILES CCCCC[C@H](O)/C=C/[C@H]1C=CC(=O)[C@@H]1CCCCCCC(=O)[O-]

The same reaction in each source database:
- BiGG: Prostaglandin A1(1-) [model boundary] = Prostaglandin A1(1-) [extracellular]
- BiGG: Prostaglandin A1(1-) [cytosol] = Prostaglandin A1(1-) [extracellular]
- VMH: prostaglandin A1(1-) [extracellular] => prostaglandin A1(1-) [cytosol]

Names: Prostaglandin A1(1-) exchange; Organic anion transporter 5 Utilized transport

Source identifiers: BiGG EX_HC02202_e, BiGG r2354, VMH r2354
MetaNetX MNXR106238
